angiotensin A
Type: peptide

Targets:
AT1 receptor [AGTR1] (agonist, full agonist; pEC50 8.2; human; IP accumulation in hAT1 expressing CHO cells; PMID 21464395)
AT1 receptor [AGTR1] (agonist, full agonist; pKi 8.8; human; IP accumulation in hAT1 expressing CHO cells; PMID 21464395)
AT1 receptor [Agtr1b|Agtr1a] (agonist, partial agonist; pIC50 9.5; rat; calcium release in rat VSMC; PMID 17138938)
AT2 receptor [AGTR2] (agonist; pIC50 9.9; human; PMID 17138938)
AT2 receptor [AGTR2] (agonist; pKi 8.6; human; PMID 21464395)